Relations of Homo sapiens MTERF4 in Comparative Toxicogenomics Database, through Pathway Commons
This database curates links between chemicals and genes. Its gene-to-gene pairs are inferred by rule, often only because both genes are linked to the same chemical, so the cited papers may not show a direct effect.

MTERF4 changes the state of PARP1 [PMID 26102036].
MTERF4 controls expression of MT-CYB [PMID 26102036]; NDUFB8 [PMID 26102036].
MTERF4 is affected by 17beta-hydroxy-17-methylestra-4,9,11-trien-3-one [PMID 16751804]; N-methyl-4-phenylpyridinium [PMID 26102036]; acrolein [PMID 32699268]; all-trans-retinoic acid [PMID 33167477]; alpha-pinene [PMID 32699268]; benzo[a]pyrene [PMID 26238291]; bisphenol A [PMID 25047013, 25181051, 31601247]; colforsin daropate hydrochloride [PMID 16751804]; doxorubicin [PMID 29803840]; leflunomide [PMID 28988120]; ozone [PMID 32699268]; paracetamol [PMID 21420995, 22230336]; ribonucleotide; valproic acid [PMID 23179753]; volatile organic compound [PMID 32699268]; vorinostat [PMID 27188386]; zoledronic acid [PMID 20977926].